MNXR110390: (2S)-flavan-4-ol:NADP+ 4-oxidoreductase

Reaction: H(+) (MNXM1) + (2S)-naringenin (MNXM738152) + NADPH (MNXM738702) = NADP(+) (MNXM5) + apiforol (MNXM739560)
Mass and charge balanced.
Compounds:
- H(+) (MNXM1; mnx:PROTON), H, charge 1, SMILES [H+]
- (2S)-naringenin (MNXM738152; chebi:17846), C15H12O5, charge 0, SMILES O=C1C[C@@H](C2=CC=C(O)C=C2)OC2=CC(O)=CC(O)=C12
- NADPH (MNXM738702; chebi:57783), C21H26N7O17P3, charge -4, SMILES NC(=O)C1=CN([C@@H]2O[C@H](COP(=O)([O-])OP(=O)([O-])OC[C@H]3O[C@@H](N4C=NC5=C4N=CN=C5N)[C@H](OP(=O)([O-])[O-])[C@@H]3O)[C@@H](O)[C@H]2O)C=CC1
- NADP(+) (MNXM5; chebi:58349), C21H25N7O17P3, charge -3, SMILES NC(=O)C1=CC=C[N+]([C@@H]2O[C@H](COP(=O)([O-])OP(=O)([O-])OC[C@H]3O[C@@H](N4C=NC5=C4N=CN=C5N)[C@H](OP(=O)([O-])[O-])[C@@H]3O)[C@@H](O)[C@H]2O)=C1
- apiforol (MNXM739560; chebi:74812), C15H14O5, charge 0, SMILES OC1=CC=C([C@@H]2CC(O)C3=C(C=C(O)C=C3O)O2)C=C1
EC numbers: 1.1.1.234 (flavanone 4-reductase)

The same reaction in each source database:
- KEGG R06610 ((2S)-flavan-4-ol:NADP+ 4-oxidoreductase; cis-3,4-leucopelargonidin:NADP+ 4-oxidoreductase): Naringenin + NADPH + H+ <=> C12124 + NADP+
- MetaCyc RXN-14425: apiforol + NADP+ <= (2S)-naringenin + NADPH + H+
- ModelSEED rxn04462 ((2S)-flavan-4-ol:NADP+ 4-oxidoreductase; R06610; cis-3,4-leucopelargonidin:NADP+ 4-oxidoreductase): NADPH + H+ + Naringenin = NADP + Apiforol
